Pathway: agmatine biosynthesis
Organism: Salmonella newport (strain SL254)

Class: Amine and polyamine biosynthesis

Sub-pathway: agmatine from L-arginine
Step 1 of 1: Biosynthetic arginine decarboxylase, gene speA (SNSL254_A3333), UniProt B4T5J3, EC 4.1.1.19
  L-arginine + H(+) = agmatine + CO2 [RHEA:17641]
  Cofactors: Mg(2+), pyridoxal 5'-phosphate
  Evidence for the pathway: by sequence model
